Glycolysis in Vibrio vulnificus (strain CMCP6)

Class: Carbohydrate degradation

Sub-pathway: D-glyceraldehyde 3-phosphate and glycerone phosphate from D-glucose
Step 2 of 4: Glucose-6-phosphate isomerase, gene pgi (VV1_1396), UniProt Q8DCK7, EC 5.3.1.9
  alpha-D-glucose 6-phosphate = beta-D-fructose 6-phosphate [RHEA:11816]
  Location: Cytoplasm
  Function: Catalyzes the reversible isomerization of glucose-6-phosphate to fructose-6-phosphate.
  Evidence for the pathway: by sequence model
Step 3 of 4: ATP-dependent 6-phosphofructokinase, gene pfkA (VV1_1257), UniProt Q8DCY1, EC 2.7.1.11
  beta-D-fructose 6-phosphate + ATP = beta-D-fructose 1,6-bisphosphate + ADP + H(+) [RHEA:16109]
  Cofactors: Mg(2+)
  Regulation: Allosterically activated by ADP and other diphosphonucleosides, and allosterically inhibited by phosphoenolpyruvate.
  Location: Cytoplasm
  Function: Catalyzes the phosphorylation of D-fructose 6-phosphate to fructose 1,6-bisphosphate by ATP, the first committing step of glycolysis.
  Evidence for the pathway: by sequence model

Sub-pathway: D-glyceraldehyde 3-phosphate from glycerone phosphate
Step 1 of 1: Triosephosphate isomerase, gene tpiA (VV1_1343), UniProt Q8DCQ3, EC 5.3.1.1
  D-glyceraldehyde 3-phosphate = dihydroxyacetone phosphate [RHEA:18585]
  Location: Cytoplasm
  Function: Involved in the gluconeogenesis. Catalyzes stereospecifically the conversion of dihydroxyacetone phosphate (DHAP) to D-glyceraldehyde-3-phosphate (G3P).
  Evidence for the pathway: by sequence model

Sub-pathway: pyruvate from D-glyceraldehyde 3-phosphate
Step 2 of 5: Phosphoglycerate kinase, gene pgk (VV1_1540), UniProt Q8DCA0, EC 2.7.2.3
  (2R)-3-phosphoglycerate + ATP = (2R)-3-phospho-glyceroyl phosphate + ADP [RHEA:14801]
  Location: Cytoplasm
  Evidence for the pathway: by sequence model
Step 3 of 5: 2,3-bisphosphoglycerate-independent phosphoglycerate mutase, gene gpmI (VV1_1281), UniProt Q8DCW1, EC 5.4.2.12
  (2R)-2-phosphoglycerate = (2R)-3-phosphoglycerate [RHEA:15901]
  Cofactors: Mn(2+)
  Function: Catalyzes the interconversion of 2-phosphoglycerate and 3-phosphoglycerate.
  Evidence for the pathway: by sequence model
Step 4 of 5: Enolase, gene eno (VV1_1579), UniProt Q8DC62, EC 4.2.1.11
  (2R)-2-phosphoglycerate = phosphoenolpyruvate + H2O [RHEA:10164]
  Cofactors: Mg(2+)
  Location: Cytoplasm. Secreted. Cell surface
  Evidence for the pathway: by sequence model
